enabled by BDF1 Scer
GO-CAM causal activity model. Organism: Saccharomyces cerevisiae S288C.
Gene products: BDF1, HHF1

Activities:
1. histone H4 reader activity, enabled by BDF1 [direct assay, mutant phenotype: PMID 34056863]
   input: HHF1 [PMID 34056863]; HHF1 [PMID 34056863]
   occurs in: chromatin [PMID 34056863]
   part of: positive regulation of double-strand break repair via homologous recombination [PMID 34056863]